RHEA:56992: 6alpha-hydroxygermacra-1(10),4,11(13)-trien-12-oate + H(+) = (+)-costunolide + H2O

Left side:
- 6alpha-hydroxygermacra-1(10),4,11(13)-trien-12-oate [6α-hydroxygermacra-1(10),4,11(13)-trien-12-oate]: CHEBI:141318; formula C15H21O3, charge -1; SMILES C=C(C(=O)[O-])[C@@H]1CC/C(C)=C/CC/C(C)=C/[C@H]1O
- H(+) [hydron]: CHEBI:15378; formula H, charge 1; SMILES [H+]
Right side:
- (+)-costunolide [costunolide]: CHEBI:3900; formula C15H20O2, charge 0; SMILES C=C1C(=O)O[C@@H]2/C=C(\C)CC/C=C(\C)CC[C@@H]12
- H2O [water]: CHEBI:15377; formula H2O, charge 0; SMILES O
Reaction SMILES (left to right): C=C(C(=O)[O-])[C@@H]1CC/C(C)=C/CC/C(C)=C/[C@H]1O.[H+]>>C=C1C(=O)O[C@@H]2/C=C(\C)CC/C=C(\C)CC[C@@H]12.[H]O[H]
Status: approved, chemically balanced.
Cross-references: MetaCyc RXN-15459; KEGG R12132
Comment: RHEA:56992 part-of RHEA:28230. This reaction can occur spontaneously.

Literature: PMID:12011356, PMID:21858047, PMID:21515683
